Curated chemical-gene interactions, Comparative Toxicogenomics Database
Organism: organism not stated

Interactions in context:
- the compound binds to and results in increased activity of CNR1 protein (PMID 23494106)

Compound: JWH-073 (MeSH C568258)
